cichoriin interconversion

Organisms with evidence: not recorded in this copy
Source: MetaCyc

Identifier: PWY-7057
Pathway class: Coumarins Biosynthesis; Metabolite Interconversion
Linked pathways: esculetin -> esculetin modification
Expected taxonomic range: Spermatophyta
Expected taxonomic range: Spermatophyta

Steps:
1. UDP-α-D-glucose + esculetin => cichoriin + UDP + H+ (EC 2.4.1.104; RXN-13466)
   enzyme: esculetin 7-O-glucosyltransferase, gene not recorded; activated by 2-mercaptoethanol; inhibited by Co2+, Cu2+, Zn2+
   enzyme: esculetin-7-O-glucosyltransferase, gene not recorded (protein UDPG:o-dihydroxycoumarin 7-O-glucosyltransferase)
   follows step 2
2. cichoriin + H2O => esculetin + D-glucopyranose (EC 3.2.1.-; RXN-13464)
   enzyme: cichorrin transglucosylase (β-glucosidase activity), gene not recorded; inhibited by Hg2+, D-glucono-1,5-lactone
